QH2 (cpd11665) in ModelSEED biochemistry

formula C19H28O4, charge 0, mass 320.0

Synonyms: CoQH2; Ubiquinol; dihydroubiquinone; reduced ubiquinone; ubiquinol

KEGG C00390; BiGG qh2

Formed in:
- Succinate + Q <=> Fumarate + QH2 (rxn06109, EC 1.3.5.1)
- Q + Reduced electron-transferring flavoprotein <=> QH2 + Electron-transferring flavoprotein (rxn06692, EC 1.5.5.1)
- D-Glucose + Q <=> Gluconolactone + QH2 (rxn07122, EC 1.1.5.2)
- NADPH + H+ + Q <=> NADP + QH2 (rxn10799)
- L-Malate + Q <=> Oxaloacetate + QH2 (rxn12196)
- H2O + Pyruvate + Q <=> CO2 + Acetate + QH2 (rxn12210)
- FADH2 + Q <=> FAD + QH2 (rxn12212)
- L-Lactate + Q <=> Pyruvate + QH2 (rxn12294)
- Q + tricarballylate <=> cis-Aconitate + QH2 (rxn12302)
- Glycerol-3-phosphate + Q <=> Glycerone-phosphate + QH2 (rxn14017, EC 1.1.5.3)
- H2O + Hydroxylamine + 2 Q <=> Nitrite + 2 QH2 (rxn14202, EC 1.7.3.4)
- beta-D-Glucose + Q <=> Gluconolactone + QH2 (rxn15632, EC 1.1.5.2)
- Q + alpha-D-Glucose <=> Gluconolactone + QH2 (rxn15633, EC 1.1.5.2)
- Ethanol + Q <=> Acetaldehyde + QH2 (rxn16323, EC 1.1.5.5)
- NADPH + H+ + Ubiquinone-6 <=> NADP + QH2 (rxn36849, EC 1.6.5.2)
- NADH + H+ + Ubiquinone-6 <=> NAD + QH2 (rxn36933, EC 1.6.5.2, 1.6.5.3)
- S-Dihydroorotate + Ubiquinone-6 <=> Orotate + QH2 (rxn38874, EC 1.3.5.2)
- beta-D-Glucose + Ubiquinone-6 <=> Gluconolactone + QH2 (rxn38877, EC 1.1.5.2)
- L-Lactate + Ubiquinone-6 <=> Pyruvate + QH2 (rxn38897)
- 2 H+ + Ubiquinone-6 <=> QH2 (rxn38986)
- H2O + Caffeine + Q <=> QH2 + 1,3,7-Trimethyluric acid (rxn39881)
Consumed in:
- 2 Cytochrome c3+ + QH2 <=> 2 Cytochrome c2+ + Q (rxn06106, EC 1.10.2.2)
- 3 S-Adenosyl-homocysteine + 3 H+ + QH2 <=> O2 + 3 S-Adenosyl-L-methionine + 5-Hydroxy-2-polyprenylphenol (rxn06107)
- NAD + QH2 <=> NADH + H+ + Q (rxn06108, EC 1.6.5.3, 1.6.5.8)
- H+ + Nitrate + QH2 <=> H2O + Nitrite + Q (rxn06110, EC 1.7.99.4)
- 2 Cytochrome c3+ + QH2 <=> 2 Cytochrome c2+ + Q (rxn10811)
- O2 [inside] + 4 H+ [inside] + 2 QH2 [inside] <=> 2 H2O [inside] + 4 H+ [outside] + 2 Q [inside] (rxn12211)
- O2 + NH3 + QH2 <=> H2O + H+ + Hydroxylamine + Q (rxn14010, EC 1.14.99.39)
- A + QH2 <=> AH2 + Q (rxn14356, EC 1.6.5.3)
- O2 + 2 QH2 <=> 2 H2O + 2 Q (rxn16346, EC 1.10.3.10, 1.10.3.11)